Reaction: H(+) [side 1] + ADP [side 1] + glycerol [side 1] + phosphate [side 1] = ATP [side 1] + glycerol [side 2] + H2O [side 1]
Mass and charge balanced. Transport between compartments.
Compounds:
- H(+) (MNXM1; mnx:PROTON), H, charge 1, SMILES [H+]
- ADP (MNXM40333; chebi:456216), C10H12N5O10P2, charge -3, SMILES NC1=NC=NC2=C1N=CN2[C@@H]1O[C@H](COP(=O)([O-])OP(=O)([O-])[O-])[C@@H](O)[C@H]1O
- glycerol (MNXM89612; chebi:17754), C3H8O3, charge 0, SMILES OCC(O)CO
- phosphate (MNXM9; chebi:43474), HO4P, charge -2, SMILES [H]OP(=O)([O-])[O-]
- ATP (MNXM3; chebi:30616), C10H12N5O13P3, charge -4, SMILES NC1=NC=NC2=C1N=CN2[C@@H]1O[C@H](COP(=O)([O-])OP(=O)([O-])OP(=O)([O-])[O-])[C@@H](O)[C@H]1O
- H2O (WATER; mnx:WATER), H2O, charge 0, SMILES [H]O[H]

The same reaction in each source database:
- ModelSEED: H2O [inside] + ATP [inside] + Glycerol [outside] = ADP [inside] + Phosphate [inside] + H+ [inside] + Glycerol [inside]

Names: TRANS-RXNAVI-26732.ce.brachyexp.GLYCEROL_GLYCEROL

Source identifiers: ModelSEED rxn29769
MetaNetX MNXR178989
